L-tryptophan biosynthesis in Actinobacillus succinogenes (strain ATCC 55618 / DSM 22257 / CCUG 43843 / 130Z)

Class: Amino-acid biosynthesis

Sub-pathway: L-tryptophan from chorismate
Step 2 of 5: Anthranilate phosphoribosyltransferase, gene trpD (Asuc_1270), UniProt A6VNT3, EC 2.4.2.18
  N-(5-phospho-beta-D-ribosyl)anthranilate + diphosphate = 5-phospho-alpha-D-ribose 1-diphosphate + anthranilate [RHEA:11768]
  Cofactors: Mg(2+)
  Function: Catalyzes the transfer of the phosphoribosyl group of 5-phosphorylribose-1-pyrophosphate (PRPP) to anthranilate to yield N-(5'-phosphoribosyl)-anthranilate (PRA).
  Evidence for the pathway: by sequence model
Step 5 of 5: Tryptophan synthase alpha chain, gene trpA (Asuc_1479), UniProt A6VPE0, EC 4.2.1.20
  (1S,2R)-1-C-(indol-3-yl)glycerol 3-phosphate + L-serine = D-glyceraldehyde 3-phosphate + L-tryptophan + H2O [RHEA:10532]
  Evidence for the pathway: by sequence model
Step 5 of 5: Tryptophan synthase beta chain, gene trpB (Asuc_1478), UniProt A6VPD9, EC 4.2.1.20
  (1S,2R)-1-C-(indol-3-yl)glycerol 3-phosphate + L-serine = D-glyceraldehyde 3-phosphate + L-tryptophan + H2O [RHEA:10532]
  Cofactors: pyridoxal 5'-phosphate
  Function: The beta subunit is responsible for the synthesis of L-tryptophan from indole and L-serine.
  Evidence for the pathway: by sequence model
